Model for changes in epidermal cell  differentiation in response to P and Fe stress
Different Pathways Are Involved in Phosphate and Iron  Stress-Induced Alterations of Root Epidermal Cell  Development. Wolfgang Schmidt, et al. Plant Physiol. 2001 Apr;125(4):2078-2084. PMC88863, F2

Model for changes in epidermal cell differentiation in response to P and Fe stress. Fe and P deficiency can cause the formation of extra root hairs. Under Fe-deficient conditions, root hair initiation is dependent on the ethylene signaling cascade. A possible auxin response pathway including AUX1 and/or AXR1 may represent a further pathway in which ethylene acts. Initiation of root hairs is inhibited in mutants defective in ethylene signaling and in those harboring defects in AUX1, AXR1, and AXR2, and by substances that interfere either with ethylene synthesis or perception. Root hair initiation induced by P deficiency is not affected in the respective mutants and application of hormone antagonists implying that these responses are controlled by an ethylene-independent pathway. This pathway may be defined by transcription factors that can induce expression of ethylene-response genes. Primary ethylene responsive genes like ERF1 are assumed to be part of the ethylene-dependent pathway. Adapted from figures in and .

Possible Homo sapiens genes, matched automatically to the figure's text: APTX, ETF1, MECR, STS
